Complex: Psd-Actn1 complex
Species: Mus musculus
Database: CORUM
Description: EFA6A may form a protein complex with alpha-actinin and activate ARF6 in close proximity of the actin cytoskeleton and membrane proteins in the dendritic spines (PMID:17298598).
Functions: neuron projection development
Cell line: hippocampal neurons
Purification: coimmunoprecipitation; two hybrid; pull down
Reference: PMID 17298598

Subunits (2):
- Psd (pleckstrin and Sec7 domain containing): PH and SEC7 domain-containing protein 1
- Actn1 (actinin, alpha 1): Alpha-actinin-1
